In-depth pathway analysis of phenolic compounds as they flow from plants to ruminant digestion to tissue (meat) and milk
Phenolic Compounds and Derivatives in Ruminant Meat and Milk: A Systematic Review. Muhammad Ahsin, et al. J Agric Food Chem. 2025 Nov 14;73(47). PMC12679856, F1

Model of in-depth pathway analysis of phenolic compounds as they flow from plants to ruminant digestion to tissue (meat) and milk. The biochemical processes these compounds undergo in the rumen and small intestine, routes of absorption through enterocyte barriers, metabolism in the liver and kidney, and transfer pathways into muscle and milk. SGLT1 = sodium-glucose transport, CBG = corticosteroid-binding globulin, and LPH = lactase-phlorizin hydrolase, UGTs = UDP-glucuronosyltransferases, SULTs = sulfotransferases, and COMT = catechol O-methyltransferase. The figure was created with biorender.com
